12-ethyl-71-hydroxy-8-isobutylbacteriochlorophyllide c (cpd35510) in ModelSEED biochemistry

formula C37H41MgN4O5, charge -1, mass 645.052; SMILES CCC1:C2:C3:C(:C4:[N]5:C(:C(C):C6:C(C):C(C(C)O):C7:C:C8:C(CO):C(CC(C)C):C9:C:C:1:[N]:3[Mg]~5(<-[N]:8:9)[N]:7:6)[C@@H](C)[C@@H]4CCC(=O)[O-])CC2=O

MetaCyc CPD-18876

Formed in:
- H2O + S-Adenosyl-L-methionine + 12-ethyl-8-isobutylbacteriochlorophyllide c <=> L-Methionine + H+ + 5'-Deoxyadenosine + 12-ethyl-71-hydroxy-8-isobutylbacteriochlorophyllide c (rxn44388)
Consumed in:
- H2O + S-Adenosyl-L-methionine + 12-ethyl-71-hydroxy-8-isobutylbacteriochlorophyllide c <=> L-Methionine + H+ + 5'-Deoxyadenosine + 12-ethyl-71,71-dihydroxy-8-isobutylbacteriochlorophyllide c (rxn42828)